One subsystem of OptFlux repository model iOD907, a genome-scale metabolic model of Kluyveromyces lactis NRRL Y-1140: 2 reactions and 2 genes.

reaction | equation | compartment | EC | gene rule | PMID
R08093 C3 ((2E)-5-Methylhexa-2,4-dienoyl-CoA+H2O<=>3-Hydroxy-5-methylhex-4-enoyl-CoA) | C00001 H2O + C16468 (2E)-5-Methylhexa-2,4-dienoyl-CoA <-> C16469 3-Hydroxy-5-methylhex-4-enoyl-CoA | cytoplasmic | 4.2.1.17 | FOX2_KLULA_KLLA0E13817g | -
R08094 C3 (3-Hydroxy-5-methylhex-4-enoyl-CoA+NAD+<=>5-Methyl-3-oxo-4-hexenoyl-CoA+NADH+H+) | C16469 3-Hydroxy-5-methylhex-4-enoyl-CoA + C00003 NAD+ <-> C00004 NADH + C16471 5-Methyl-3-oxo-4-hexenoyl-CoA + C00080 H+ | cytoplasmic | 1.1.1.35 | FOX2_KLULA_KLLA0E13817g or IFA38_KLLA0B09812g | -

Subsystem: Geraniol degradation